hsa-miR-1909-3p
Homo sapiens, miRTarBase

Content: experimentally tested microRNA to target interactions; genes are those of the organism named

Weak evidence from CLASH, PMID 23622248 (2):
MPRIP, PDIA6

Weak evidence from HITS-CLIP, PMID 19536157 (5):
- SLC4A2 (solute carrier family 4 member 2)
- ABHD12 (abhydrolase domain containing 12, lysophospholipase)
- PXDC1 (PX domain containing 1)
- LINC02897 (long independently transcribed non-coding RNA 2897)
- ARL6IP4 (ARF like GTPase 6 interacting protein 4)

Weak evidence from HITS-CLIP, PMID 22927820 (1):
- PKD1 (polycystin 1, transient receptor potential channel interacting)

Weak evidence from HITS-CLIP, PMID 23313552 (9):
GDPD5, KLHL15, LLGL1, NIF3L1, NUP35, OTUD5, PHLDA2, PLA2G4A, ZFP91

Weak evidence from HITS-CLIP, PMID 23824327 (2):
- SMOC2 (SPARC related modular calcium binding 2)
- ERCC6L (ERCC excision repair 6 like DNA helicase)

Weak evidence from PAR-CLIP, PMID 20371350 (9):
ATOX1, CC2D1B, DLC1, FSCN1, HSPB6, LINC02907, POGK, RIMBP3C, TBC1D4

Weak evidence from PAR-CLIP, PMID 21572407 (4):
HEYL, HOXA3, SENP5, WDR81

Weak evidence from PAR-CLIP, PMID 22012620 (2):
- MTRNR2L5 (MT-RNR2 like 5 (pseudogene))
- RAB15 (RAB15, member RAS oncogene family)

Weak evidence from PAR-CLIP, PMID 22100165 (2):
CCND3 SEMA5A

Weak evidence from PAR-CLIP, PMID 22291592 (1):
TMEM151A

Weak evidence from PAR-CLIP, PMID 23446348 (3):
TUBB4A, TMEM145, IRAK4

Weak evidence from PAR-CLIP, PMID 23592263 (87):
- ABHD14B (abhydrolase domain containing 14B)
- ADCY9 (adenylate cyclase 9)
- ADO (2-aminoethanethiol dioxygenase)
- AKAP11 (A-kinase anchoring protein 11)
- AOPEP (aminopeptidase O (putative))
- ARID3A (AT-rich interaction domain 3A)
- ASXL3 (ASXL transcriptional regulator 3)
- ATXN7L3 (ataxin 7 like 3)
- B4GALT1 (beta-1,4-galactosyltransferase 1)
- BCAM (basal cell adhesion molecule (Lutheran blood group))
- BCAS4 (breast carcinoma amplified sequence 4)
- BCL7B (BAF chromatin remodeling complex subunit BCL7B)
- C5orf24 (chromosome 5 open reading frame 24)
- CALML3 (calmodulin like 3)
- CALR (calreticulin)
- CANX (calnexin)
- CARM1 (coactivator associated arginine methyltransferase 1)
- CLASP1 (cytoplasmic linker associated protein 1)
- CLCN5 (Cl-/H+ antiporter 5)
- CYP20A1 (cytochrome P450 family 20 subfamily A member 1)
- DNAJC8 (DnaJ heat shock protein family (Hsp40) member C8)
- DPH2 (diphthamide biosynthesis 2)
- DTX2 (deltex E3 ubiquitin ligase 2)
- ENG (endoglin)
- ENTHD1 (ENTH domain containing 1)
- FGFR4 (fibroblast growth factor receptor 4)
- FN3K (fructosamine 3 kinase)
- GFER (growth factor, augmenter of liver regeneration)
- GLG1 (golgi glycoprotein 1)
- HACD2 (3-hydroxyacyl-CoA dehydratase 2)
- HOXC4 (homeobox C4)
- IGFBP4 (insulin like growth factor binding protein 4)
- ITM2C (integral membrane protein 2C)
- KCNK3 (potassium two pore domain channel subfamily K member 3)
- KLF16 (KLF transcription factor 16)
- KLLN (killin, p53 regulated DNA replication inhibitor)
- LAMA5 (laminin subunit alpha 5)
- LDB1 (LIM domain binding 1)
- LNPK (lunapark, ER junction formation factor)
- LY6E (lymphocyte antigen 6 family member E)
- MAP2K7 (mitogen-activated protein kinase kinase 7)
- MARK2 (microtubule affinity regulating kinase 2)
- MBD4 (methyl-CpG binding domain 4, DNA glycosylase)
- MEX3A (mex-3 RNA binding family member A)
- MIB2 (MIB E3 ubiquitin protein ligase 2)
- MORN4 (MORN repeat containing 4)
- MSI1 (musashi RNA binding protein 1)
- NCR3LG1 (natural killer cell cytotoxicity receptor 3 ligand 1)
- NFASC (neurofascin)
- NUFIP2 (nuclear FMR1 interacting protein 2)
- OTUB1 (OTU deubiquitinase, ubiquitin aldehyde binding 1)
- PACSIN1 (protein kinase C and casein kinase substrate in neurons 1)
- PARS2 (prolyl-tRNA synthetase 2, mitochondrial)
- PDP2 (pyruvate dehydrogenase phosphatase catalytic subunit 2)
- PDPR (pyruvate dehydrogenase phosphatase regulatory subunit)
- PLXNA1 (plexin A1)
- POC1A (POC1 centriolar protein A)
- POU3F1 (POU class 3 homeobox 1)
- POU3F3 (POU class 3 homeobox 3)
- PSMD3 (proteasome 26S subunit, non-ATPase 3)
- QSOX2 (quiescin sulfhydryl oxidase 2)
- RAB5B (RAB5B, member RAS oncogene family)
- RESF1 (retroelement silencing factor 1)
- RNF157 (ring finger protein 157)
- RTL8C (retrotransposon Gag like 8C)
- SALL2 (spalt like transcription factor 2)
- SEMA7A (semaphorin 7A (JohnMiltonHagen blood group))
- SESN2 (sestrin 2)
- SFT2D2 (SFT2 domain containing 2)
- SIRPG (signal regulatory protein gamma)
- SKI (SKI proto-oncogene)
- SLC38A4 (solute carrier family 38 member 4)
- SP2 (Sp2 transcription factor)
- SPRED1 (sprouty related EVH1 domain containing 1)
- SRGAP1 (SLIT-ROBO Rho GTPase activating protein 1)
- TECPR2 (tectonin beta-propeller repeat containing 2)
- TFAP2B (transcription factor AP-2 beta)
- TMEM109 (transmembrane protein 109)
- TNPO2 (transportin 2)
- TOR2A (torsin family 2 member A)
- TP53 (tumor protein p53)
- U2AF2 (U2 small nuclear RNA auxiliary factor 2)
- UBALD1 (UBA like domain containing 1)
- VCL (vinculin)
- WAC (WW domain containing adaptor with coiled-coil)
- ZNF394 (zinc finger protein 394)
- ZNFX1 (zinc finger NFX1-type containing 1)

Weak evidence from PAR-CLIP, PMID 26701625 (44):
BCL2L1, CALM3, CDKN1A, CELF1, CLUH, ELFN2, FBXL18, FBXL19, FZD7, HCN2, HIGD2A, HNRNPUL1, HSP90AB1, HSP90B1, LIMK1, MAFK, MAPKAPK2, MCL1, MIDN, NDRG1, NFE2L1, NFIC, NGFR, PDGFB, PDLIM5,
PGAM5, PHF21A, PLD3, PLEC, POLR2E, POLR2F, PPP2R5D, REXO1, RNF187, RPAP1, SARS1, SBNO1, SLC25A22, SLC25A23, SOCS7, STIP1, STK35, TRAF7, ZC3H7B

Weak evidence from PAR-CLIP, PMID 27292025 (12):
CAPZA1, CORO7, GALNS, HES6, HNRNPA3, IL31RA, MIEF2, NDUFB11, PCBD1, RAD51, TRMT2B, UBBP4
